Pathway figure: Connective tissue associated signalling network common to various cardiac hypertrophy animal models and human cardiac disease
Paper: Transcriptional profile of isoproterenol-induced cardiomyopathy and comparison to exercise-induced cardiac hypertrophy and human cardiac failure. Cristi L Galindo, et al. BMC Physiol. 2009;9:23-23. PMC2799380, F6
Possible Homo sapiens genes, matched automatically to the figure's text: COL1A2, COL1A1, COL14A1, COL3A1, TIMP1, ASPN, IGFBP5, FN1, CS, FBLN2, TIMP2, LUM, SERPINE1, APP, SERPINE2, MATN2, ATP1A1, SMAD2, SMAD3, OSMR, SLC7A1, SMAD4, EGFR, FLNC, SULF1, KLF9
Possible Mus musculus genes, matched automatically to the figure's text: Col1a2, Col1a1, Col14a1, Col3a1, Timp1, Aspn, Igfbp5, Fn1, Cs, Fbln2, Timp2, Lum, Serpine1, App, Serpine2, Matn2, Atp1a1, Smad2, Smad3, Osmr, Slc7a1, Smad4, Egfr, Flnc, Sulf1, Klf9

Caption: Connective tissue associated signalling network common to various cardiac hypertrophy animal models and human cardiac disease. Ingenuity Pathway Analysis software was used to identify a signalling network associated with connective tissue disease, overlaid with average expression data common to various animal models of cardiac hypertrophy and human cardiac diseases. Pathway Builder was then used to create a signalling pathway, based on the Ingenuity signalling network, Biocarta's pathway database, and literature-based associations. TGF-β, which was not identified using microarrays but might nonetheless play a non-transcriptional role in heart disease, is shown as a plausible commonly activated pathway in the human failing heart and various animal models of cardiac hypertrophy. Also shown are the various extracellular matrix proteins that were transcriptionally up-regulated in animal models and human disease, based on microarrays. Signalling pathways associated with commonly down-regulated transcripts (e.g., AT1-R and EGFR) are also shown.
